Reaction: beta-D-glucose 6-phosphate (MNXM1105856) + beta-D-fructose (MNXM1364098) = sucrose 6(G)-phosphate (MNXM725920) + H2O (WATER)
Mass and charge balanced.
Compounds:
- beta-D-glucose 6-phosphate (MNXM1105856; chebi:58247), C6H11O9P, charge -2, SMILES O=P([O-])([O-])OC[C@H]1O[C@@H](O)[C@H](O)[C@@H](O)[C@@H]1O
- beta-D-fructose (MNXM1364098; chebi:28645), C6H12O6, charge 0, SMILES OC[C@H]1O[C@](O)(CO)[C@@H](O)[C@@H]1O
- sucrose 6(G)-phosphate (MNXM725920; chebi:91002), C12H21O14P, charge -2, SMILES O=P([O-])([O-])OC[C@H]1O[C@H](O[C@]2(CO)O[C@H](CO)[C@@H](O)[C@@H]2O)[C@H](O)[C@@H](O)[C@@H]1O
- H2O (WATER; mnx:WATER), H2O, charge 0, SMILES [H]O[H]

The same reaction in each source database:
- MetaCyc: sucrose 6G-phosphate + H2O => beta-D-glucose 6-phosphate + beta-D-fructofuranose
- ModelSEED: H2O + alpha-D-glucopyranosyl-(1&harr,2)-beta-D-fructofuranoside 6-phosphate = beta-D-Glucose 6-phosphate + beta-D-Fructose

Names: 6-phospho-beta-fructofuranosidase; Invertase; Saccharase; beta-fructosidase
EC numbers: 3.2.1
Source identifiers: MetaCyc 3.2.1.26-RXN, ModelSEED rxn46963
MetaNetX MNXR115366
